Reaction: Reduced acceptor + (S)-6-hydroxynicotine = (S)-nicotine + Acceptor + H2O
Not balanced or not checked.
Compounds:
- Reduced acceptor (MNXM1102419; keggC:C00030)
- (S)-6-hydroxynicotine (MNXM1791; chebi:58182), C10H15N2O, charge 1, SMILES C[NH+]1CCC[C@H]1C1=CN=C(O)C=C1
- (S)-nicotine (MNXM727560; chebi:59806), C10H15N2, charge 1, SMILES C[NH+]1CCC[C@H]1C1=CN=CC=C1
- Acceptor (MNXM8975; keggC:C00028)
- H2O (WATER; mnx:WATER), H2O, charge 0, SMILES [H]O[H]

The same reaction in each source database:
- KEGG: Nicotine + Acceptor + H2O <=> (S)-6-Hydroxynicotine + Reduced acceptor

Names: nicotine:acceptor 6-oxidoreductase (hydroxylating); nicotine 6-hydroxylase
EC numbers: 1.5.99.4 (nicotine 6-hydroxylase)
Source identifiers: KEGG R02860
MetaNetX MNXR107782
